H3C13
Organism: Homo sapiens
Identifier: Q71DI3
Protein name: Histone H3.2

Regulation collected from pathway and interaction resources:
1. AURKB (Aurora kinase B) acts on H3C13 [BioGRID, HINT, dbPTM; PMID 20929775, 21658950, 10464286, 11856369, 12560483, 15681610, 15684425, 16185088]
2. EHMT2 (Histone-lysine N-methyltransferase EHMT2) acts on H3C13 [BioGRID, HINT, dbPTM; PMID 21495674, 14985713, 15269344, 22387026, 17194708]
3. CARM1 (Histone-arginine methyltransferase CARM1) acts on H3C13 [dbPTM; PMID 15345777, 15471871, 16497732]
4. KAT2B (Histone acetyltransferase KAT2B) inhibits H3C13 [HINT, SIGNOR; PMID 11818576, 22100137, 34811519]
5. SIRT7 (NAD-dependent protein deacetylase sirtuin-7) activates H3C13 [SIGNOR; PMID 22722849, 30653310]
6. ATXN7+ATXN7L3+ENY2+KAT2A+KAT2B+SGF29+SUPT20H+SUPT3H+SUPT7L+TADA1+TADA2B+TADA3+TAF10+TAF12+TAF1A+TAF2+TAF5L+TAF6L+TAF8+TAF9+TRRAP+USP22 complex inhibits H3C13 [SIGNOR; PMID 34811519]
7. AURKA (Aurora kinase A) acts on H3C13 [PhosphoPoint, PhosphoSite; PMID 14667408]
8. BAZ2B (Bromodomain adjacent to zinc finger domain protein 2B) inhibits H3C13 [SIGNOR; PMID 31999386]
9. CREBBP (Histone lysine acetyltransferase CREBBP) activates H3C13 [SPIKE; PMID 11509556]
10. EP300 (Histone acetyltransferase p300) activates H3C13 [SPIKE; PMID 11509556]
11. HDAC1+MORF4L1+PHF12+SIN3B complex inhibits H3C13 [SIGNOR; PMID 21041486]
12. KAT2A (Histone acetyltransferase KAT2A) inhibits H3C13 [SIGNOR; PMID 34811519]
13. KDM3A (Lysine-specific demethylase 3A) activates H3C13 [SIGNOR; PMID 16603237]
14. RPS6KA4 (Ribosomal protein S6 kinase alpha-4) acts on H3C13 [Macrophage; PMID 18813292]
15. RPS6KA5 (Ribosomal protein S6 kinase alpha-5) acts on H3C13 [Macrophage; PMID 18813292]
16. SLBP (Histone RNA hairpin-binding protein) activates H3C13 [SIGNOR; PMID 19155325]
17. Signalling regulators without a cited paper, each acts on H3C13: AKT1 [PhosphoSite]
18. Signalling regulators without a cited paper, each activates H3C13: CDK9, SMAD4 [Cui2007, Wang]; DAPK3, HDAC1, HDAC10, HDAC11, HDAC2, HDAC3, HDAC4, HDAC5, HDAC6, HDAC7, HDAC8, HDAC9, VRK1 [Wang]
19. AR (Androgen receptor) regulates transcription of H3C13 [HTRIdb; PMID 20610535]
20. FOXP3 (Forkhead box protein P3) regulates transcription of H3C13 [HTRIdb; PMID 20554955]
21. TRIM28 (Transcription intermediary factor 1-beta) regulates transcription of H3C13 [PAZAR; PMID 17542650]
22. hsa-miR-9-3p targets the mRNA of H3C13 [ncRDeathDB; PMID 20519629]
23. Acetylation at Lys10 by KAT2B [SIGNOR; PMID 34811519]; TAF10 [SIGNOR; PMID 34811519]; SUPT3H [SIGNOR; PMID 34811519]; ATXN7L3 [SIGNOR; PMID 34811519]; KAT2A [SIGNOR; PMID 34811519]; TADA2B [SIGNOR; PMID 34811519]; USP22 [SIGNOR; PMID 34811519]; SUPT7L [SIGNOR; PMID 34811519]; TAF1A [SIGNOR; PMID 34811519]; TAF8 [SIGNOR; PMID 34811519]; TAF6L [SIGNOR; PMID 34811519]; TAF5L [SIGNOR; PMID 34811519]; TADA3 [SIGNOR; PMID 34811519]; ENY2 [SIGNOR; PMID 34811519]; TRRAP [SIGNOR; PMID 34811519]; ATXN7 [SIGNOR; PMID 34811519]; TAF2 [SIGNOR; PMID 34811519]; TAF12 [SIGNOR; PMID 34811519]; TAF9 [SIGNOR; PMID 34811519]; TADA1 [SIGNOR; PMID 34811519]; SGF29 [SIGNOR; PMID 34811519]; SUPT20H [SIGNOR; PMID 34811519]
24. Demethylation at Lys10 by KDM3A [SIGNOR; PMID 16603237]
25. Phosphorylation at Ser11 by AURKB [dbPTM; PMID 10464286, 11856369, 12560483, 15681610, 16185088]; AURKA [KEA; PMID 14667408]
26. Acetylation at Lys15 by KAT2B [SIGNOR; PMID 34811519]; TAF10 [SIGNOR; PMID 34811519]; SUPT3H [SIGNOR; PMID 34811519]; ATXN7L3 [SIGNOR; PMID 34811519]; KAT2A [SIGNOR; PMID 34811519]; TADA2B [SIGNOR; PMID 34811519]; USP22 [SIGNOR; PMID 34811519]; SUPT7L [SIGNOR; PMID 34811519]; TAF1A [SIGNOR; PMID 34811519]; TAF8 [SIGNOR; PMID 34811519]; TAF6L [SIGNOR; PMID 34811519]; TAF5L [SIGNOR; PMID 34811519]; TADA3 [SIGNOR; PMID 34811519]; ENY2 [SIGNOR; PMID 34811519]; TRRAP [SIGNOR; PMID 34811519]; ATXN7 [SIGNOR; PMID 34811519]; TAF2 [SIGNOR; PMID 34811519]; TAF12 [SIGNOR; PMID 34811519]; TAF9 [SIGNOR; PMID 34811519]; TADA1 [SIGNOR; PMID 34811519]; SGF29 [SIGNOR; PMID 34811519]; SUPT20H [SIGNOR; PMID 34811519]
27. Methylation at Arg18 by CARM1 [dbPTM; PMID 15345777, 15471871, 16497732]
28. Deacetylation at Lys19 by SIRT7 [SIGNOR; PMID 22722849]
29. Phosphorylation at Ser29 by AURKB [dbPTM; PMID 10464286, 11856369, 15681610, 15684425, 16185088]
30. Deacetylation at Lys37 by SIRT7 [SIGNOR; PMID 30653310]
31. Deacetylation at Lys38 by SIRT7 [SIGNOR; PMID 30653310]
32. Phosphorylation at Thr46 by AKT1 [PhosphoSite]
33. Methylation at Lys57 by EHMT2 [dbPTM; PMID 17194708, 22387026]
34. Binding partners, no direction known: ATRX [HINT, Lit-BM-17; PMID 21666677, 21666679]; H2AC20 [HINT, Wang; PMID 32911482]; H4C6 [DIP, HINT, IntAct, Wang; PMID 26167883, 21636898, 26694698, 29643509, 32350470, 32911481, 32911482, 32913000, 33589814, 35390161, 35581345, 35739357, 36104361, 36490333, 36610392, 36797403, 37718728, 38177667, 38418882, 30021884]; KDM1A [BioGRID, HINT, Lit-BM-17; PMID 15620353, 17687328]; KDM2A [HINT, HPRD; PMID 16362057, 21251613, 36797403]; KDM5C [BioGRID, HINT; PMID 17320160, 17320161, 17468742]; MECP2 [HINT, Lit-BM-17; PMID 12427740, 21278419]; NASP [HPRD, HuRI, IntAct, SPIKE; PMID 16189514, 32296183]; PRMT6 [BioGRID, HINT; PMID 18079182, 18077460, 23349634]; STAT6 [HPRD, SPIKE, Wang; PMID 11509556, 15199062]; UHRF1 [BioGRID, HINT, Lit-BM-17; PMID 22837395, 23022729, 21489993, 22294699]

Intercellular roles and location: ecm, intracellular